A KEGG ortholog group

Reactions catalysed
* ent-Copalyl diphosphate <=> ent-Pimara-8(14),15-diene + Diphosphate (R09121)

Pathways
* Diterpenoid biosynthesis (map00904)
* Biosynthesis of secondary metabolites (map01110)

Functional classification
* Enzymes > 4. Lyases > 4.2  Carbon-oxygen lyases > 4.2.3  Acting on phosphates > 4.2.3.30  this ortholog

The ortholog described above: ent-pimara-8(14),15-diene synthase
KEGG ortholog K14038
Symbol: KSL5
EC: 4.2.3.30

Genes in model organisms
* Oryza sativa japonica (Japanese rice): KS6

Cross-references
* GO: 0034282

References
* Kanno Y et al. Characterization of a rice gene family encoding type-A diterpene cyclases. Biosci Biotechnol Biochem 70:1702-10 (2006) doi:10.1271/bbb.60044
* Yajima A et al. Asymmetric total synthesis of ent-sandaracopimaradiene, a biosynthetic intermediate of oryzalexins. Biosci Biotechnol Biochem 71:2822-9 (2007) doi:10.1271/bbb.70468
